# Melanoma, Harding-Passey
Organism: Homo sapiens
Source: DisGeNet, disease

Members (3):
1. CALR, IFNB1, PXN